Pathway figure: In vivo transomic analyses of glucose-responsive metabolism in skeletal muscle reveal core differences between the healthy and obese states
Paper: In vivo transomic analyses of glucose-responsive metabolism in skeletal muscle reveal core differences between the healthy and obese states. Toshiya Kokaji, et al. Sci Rep. 2022;12:13719. PMC9374747, F6
Automatic matches of the figure's words to Homo sapiens gene names (unchecked): TF, MYOG, KLF4, PPARA, ETV4, RFX1, HOXC6, PBX3, PKNOX1, RELA, GLI2, GLIS2, ZBTB16, HOMEZ, EGR1, SP100, RREB1
Automatic matches of the figure's words to Mus musculus gene names (unchecked): Myog, Klf4, Kif4, Ppara, Etv4, Rfx1, Hmga1b, Hoxc6, Pbx3, Pknox1, Rela, Gli2, Glis2, Zbtb16, Homez, fa, Egr1, Sp100, Rreb1

Caption: Condensed regulatory transomic networks for glucose-responsive metabolic reactions. (A,B) The condensed regulatory transomic network of the response to glucose in WT and ob/ob mice. The color of nodes (glucose-responsive molecules) and edges (interlayer regulatory connections) indicate the type of molecules and regulation as described in Fig. B. In the TF layer, the transcription factors encoded by glucose-responsive genes are italicized, and those showing glucose-responsive phosphorylation have the prefix “p.” The Enzyme layer contained only the metabolic enzymes that were regulated by glucose-responsive changes in gene expression, and not those regulated only by phosphorylation. Two types of metabolic pathway nodes were included: the pathway that exhibited significant associations with any glucose-responsive molecule (Fig. B); and the pathway whose percentage of regulated reactions was in the top 10% by either glucose-responsive metabolites or by glucose-responsive genes encoding metabolic enzymes. Dashed boxes enclose the nodes for the lipid, carbohydrate, and amino acid classes. Glucose-responsive metabolites that exhibited significant associations with any metabolic pathway were included. Glucose-responsive transcription factors that regulated five or more metabolic reactions were included. The interlayer regulatory connections from the Metabolite to the Pathway layer included only those that regulate five or more metabolic reactions. The size of the nodes and width of the edges indicate the relative number of the regulated metabolic reactions. See Data File for the unabbreviated names of the metabolic pathway nodes.
